Arhgdig (MGI:MGI:108430)
Organism: Mus musculus
Type: Gene Ontology causal activity model

Annotated activities:
- Arhgdig has GDP-dissociation inhibitor activity [PMID 8939998]
- Arhgdig has GTPase regulator activity [PMID 8939998]
- Arhgdig acts causally upstream of or within blastocyst hatching [PMID 27869233]
- Arhgdig acts causally upstream of or within regulation of protein localization [PMID 8939998]
- Arhgdig has protein binding; input Rhog [PMID 8939998]
- Arhgdig has protein binding; input Rhob [PMID 8939998]
Other statements:
- Arhgdig (located in membrane) [PMID 8939998]